ZNF365 (zinc finger protein 365)
Signalling relations curated in SPIKE. Organism: Homo sapiens.

- Upstream: ATM regulates (effect not stated) ZNF365 by phosphorylation. Homolog of Mice gene Zfp365 ID 216049 [Matsuoka 2007, PMID 17525332]
- Interacts with: NDE1 (IP) [PMID 16682949]; DISC1 (Y2H) [PMID 17043677, 17145710]; NDEL1 (IP) [PMID 16682949]